MNXR161965: Phospholipid: diacylglycerol acyltransferase (16:0/20:5(5Z,8Z,11Z,14Z,17Z)/16:0)

Reaction: 1,2-Diacyl-sn-glycerol(16:0/20:5(5Z,8Z,11Z,14Z,17Z)) + Phosphatidylcholine(16:0/16:0) = 1-16:0-2-lysophosphatidylcholine + Triacylglycerol (16:0/20:5(5Z,8Z,11Z,14Z,17Z)/16:0)
Not balanced or not checked.

The same reaction in each source database:
- BiGG PLDAGAT_PALM_EPA_PALM_PC_2_c (Phospholipid: diacylglycerol acyltransferase (16:0/20:5(5Z,8Z,11Z,14Z,17Z)/16:0)): 1-16:0-2-lysophosphatidylcholine + Triacylglycerol (16:0/20:5(5Z,8Z,11Z,14Z,17Z)/16:0) = 1,2-Diacyl-sn-glycerol(16:0/20:5(5Z,8Z,11Z,14Z,17Z)) + Phosphatidylcholine(16:0/16:0)
